IPC (cpd27295) in ModelSEED biochemistry

formula C47H91NO13PR2, charge -1, mass 953.0; SMILES *CCCCCCCCCCCCCCCCCCCCC[C@H](O)C(=O)N[C@@H](COP(=O)([O-])O[C@@H]1[C@H](O)[C@H](O)[C@@H](O)[C@H](O)[C@H]1O)[C@H](O)[C@H](O)CCCCCCCCCCCCCC*

Synonyms: (4R)-4-hydroxy-N-[(2R)-2-hydroxy-very-long-chain-acyl]-1-O-[(1D-myo-inositol-1-O-yl)hydroxyphosphoryl]sphinganine; VLC IPC; a very-long-chain inositol phospho-(2'R)-2'-hydroxyphytoceramide; a very-long-chain inositol phospho-alpha-hydroxyphytoceramide; a very-long-chain inositol-P-alpha-hydroxyphytoceramide; inositol-P-ceramide

MetaCyc IPC

Formed in:
- Alpha-hydroxyphytoceramides + Inositol-Phosphates <=> IPC (rxn26748, EC 2.4.1.-)
- Alpha-hydroxyphytoceramides + L-1-phosphatidyl-inositols <=> 1,2-Diacyl-sn-glycerol + IPC (rxn44436)
- L-1-phosphatidyl-inositols + a very-long-chain (2'R)-2'-hydroxy-phytoceramide <=> 1,2-Diacyl-sn-glycerol + IPC (rxn59963)
Consumed in:
- GDP-mannose + IPC <=> GDP + MIPC (rxn26749, EC 2.4.1.-)
- H2O + IPC <=> H+ + Inositol 1-phosphate + Alpha-hydroxyphytoceramides (rxn42767)
- GDP-mannose + IPC <=> GDP + H+ (rxn43960)
- H2O + IPC <=> H+ + Inositol 1-phosphate + a very-long-chain (2'R)-2'-hydroxy-phytoceramide (rxn60071)